Relations of Homo sapiens CLDN19 in Comparative Toxicogenomics Database, through Pathway Commons
This database curates links between chemicals and genes. Its gene-to-gene pairs are inferred by rule, often only because both genes are linked to the same chemical, so the cited papers may not show a direct effect.

CLDN19 has its expression controlled by TGFB1 [PMID 30165855].
CLDN19 is affected by 17beta-estradiol [PMID 30165855]; 2,3,7,8-tetrachlorodibenzodioxine [PMID 26238291, 33387578]; Licochalcone B [PMID 33647349]; Resveratrol [PMID 23557933]; avobenzone [PMID 31016361]; benzo[a]pyrene [PMID 22228805, 22316170, 26238291, 27901495, 32234424]; bisphenol A [PMID 21786754, 30903817]; copper(II) sulfate [PMID 19549813]; fonofos [PMID 22847954]; parathion [PMID 22847954]; terbufos [PMID 22847954]; tris(2-butoxyethyl) phosphate [PMID 29024780]; valproic acid [PMID 29154799].